A compound

Properties
  Formula: C14H15O2PS2
  Exact mass: 310.0251
  Mol weight: 310.38

Classification
  Pesticides > Pesticides > Fungicides > Organophosphorus fungicides

The compound described above: Edifenphos
KEGG compound C14436
Also called: EDDP; O-Ethyl-S,S-diphenyl dithiophosphate

Cross-references
  CAS: 17109-49-8
  PubChem: 17395436
  ChEBI: 34735
  NIKKAJI: J3.449E
